Equation: tRNA(Glx) + L-glutamate + ATP = L-glutamyl-tRNA(Glx) + AMP + diphosphate
Left side:
- tRNA(Glx): GENERIC:9713; reactive part AMP 3'-end residue (CHEBI:78442)
- L-glutamate [L-glutamate(1−)]: CHEBI:29985; formula C5H8NO4, charge -1; SMILES [NH3+][C@@H](CCC(=O)[O-])C(=O)[O-]
- ATP [ATP(4−)]: CHEBI:30616; formula C10H12N5O13P3, charge -4; SMILES Nc1ncnc2c1ncn2[C@@H]1O[C@H](COP(=O)([O-])OP(=O)([O-])OP(=O)([O-])[O-])[C@@H](O)[C@H]1O
Right side:
- L-glutamyl-tRNA(Glx): GENERIC:9716; reactive part 3'-(L-glutamate)adenylyl group (CHEBI:78520)
- AMP [adenosine 5'-monophosphate(2−)]: CHEBI:456215; formula C10H12N5O7P, charge -2; SMILES Nc1ncnc2c1ncn2[C@@H]1O[C@H](COP(=O)([O-])[O-])[C@@H](O)[C@H]1O
- diphosphate [diphosphate(3−)]: CHEBI:33019; formula HO7P2, charge -3; SMILES O=P([O-])([O-])OP(=O)([O-])O
Reaction SMILES (left to right): *P(=O)([O-])OC[C@H]1O[C@@H](N2C=NC3=C(N)N=CN=C32)[C@H](O)[C@@H]1O.[NH3+][C@@H](CCC(=O)[O-])C(=O)[O-].NC1=NC=NC2=C1N=CN2[C@@H]1O[C@H](COP(=O)([O-])OP(=O)([O-])OP(=O)([O-])[O-])[C@@H](O)[C@H]1O>>*P(=O)([O-])OC[C@H]1O[C@@H](N2C=NC3=C2N=CN=C3N)[C@H](O)[C@@H]1OC(=O)[C@@H]([NH3+])CCC(=O)[O-].NC1=NC=NC2=C1N=CN2[C@@H]1O[C@H](COP(=O)([O-])[O-])[C@@H](O)[C@H]1O.O=P([O-])([O-])OP(=O)([O-])O
Status: approved, chemically balanced.
General form of 2 reaction(s):
- tRNA(Glu) + L-glutamate + ATP = L-glutamyl-tRNA(Glu) + AMP + diphosphate (RHEA:23540)
- tRNA(Gln) + L-glutamate + ATP = L-glutamyl-tRNA(Gln) + AMP + diphosphate (RHEA:64612)

Enzymes curated in Swiss-Prot (6 proteins, 6 organisms):
- Homo sapiens (Human): EARS2 (Q5JPH6; physiological direction left-to-right; experimental; PMID:19805282)
- Danio rerio (Zebrafish) (Brachydanio rerio): ears2 (Q0P499; physiological direction left-to-right; by similarity)
- Gallus gallus (Chicken): EARS2 (Q5ZJ66; physiological direction left-to-right; by similarity)
- Macaca fascicularis (Crab-eating macaque) (Cynomolgus monkey): EARS2 (Q4R4F1; physiological direction left-to-right; by similarity)
- Mus musculus (Mouse): Ears2 (Q9CXJ1; physiological direction left-to-right; by similarity)
- Xenopus tropicalis (Western clawed frog) (Silurana tropicalis): ears2 (Q66JG3; physiological direction left-to-right; by similarity)

Literature: PMID:9749534, PMID:10966471, PMID:9724658

Enzyme classification: EC 6.1.1.24, glutamate--tRNA(Gln) ligase
Gene Ontology function: GO:0050561 glutamate-tRNA(Gln) ligase activity
Cross-references: MetaCyc 6.1.1.24-RXN; KEGG R03651; KEGG R05578
Rhea entry RHEA:18397.
